MetR regulon
Aeromonas salmonicida subsp. salmonicida A449, RegPrecise 3

Biological process: Methionine biosynthesis
Effector: Homocysteine
Regulator family: LysR
Regulator locus tag: ASA_2339
Regulog: MetR - Psychromonadaceae/Aeromonadales
Regulator type: Transcription factor
Regulation mode: repressor (activator)
Size: 2 genes in 2 operons
Method: comparative genomics reconstruction; positions are relative to the first gene's start codon

Regulated operons:
Operon metE
  Site: GTTGAAGAGTATTCAAT at -117 (score 5)
  metE (ASA_2338): 5-methyltetrahydropteroyltriglutamate--homocysteine methyltransferase (EC 2.1.1.14)
Operon metR
  Site: ATTGAATACTCTTCAAC at -130 (score 5.2)
  metR (ASA_2339): Homocysteine-responsive transcriptional regulator of methionine metabolism, LysR family
